Chdh (MGI:MGI:1860776)
Organism: Mus musculus
Type: Gene Ontology causal activity model

Other statements:
- Chdh (located in mitochondrial inner membrane) [high throughput direct assay: PMID 12865426]
- Chdh (located in mitochondrion) [high throughput direct assay: PMID 18614015]